MNXR168385: ([Pyruvate, phosphate dikinase] phosphate) phosphotransferase

Reaction: N(tele)-phospho-L-histidyl/L-threonyl-[pyruvate, phosphate dikinase] + diphosphate = N(tele)-phospho-L-histidyl/O-phospho-L-threonyl-[pyruvate, phosphate dikinase] + phosphate
Not balanced or not checked.
Compounds:
- N(tele)-phospho-L-histidyl/L-threonyl-[pyruvate, phosphate dikinase] (MNXM1090187; rheaG:10650)
- diphosphate (MNXM11; chebi:33019), HO7P2, charge -3, SMILES [H]OP(=O)([O-])OP(=O)([O-])[O-]
- N(tele)-phospho-L-histidyl/O-phospho-L-threonyl-[pyruvate, phosphate dikinase] (MNXM1090188; rheaG:10651)
- phosphate (MNXM9; chebi:43474), HO4P, charge -2, SMILES [H]OP(=O)([O-])[O-]
EC numbers: 2.7.4.27 (([Pyruvate, phosphate dikinase] phosphate) phosphotransferase)

The same reaction in each source database:
- Rhea 43696: N(tele)-phospho-L-histidyl/O-phospho-L-threonyl-[pyruvate, phosphate dikinase] + phosphate + H(+) = N(tele)-phospho-L-histidyl/L-threonyl-[pyruvate, phosphate dikinase] + diphosphate
